Regulon: PyrR regulon
Organism: Bacillus halodurans C-125
Source: RegPrecise 3
Regulator type: RNA regulatory element
Size: 10 genes in 3 operons
Method: comparative genomics reconstruction; positions are relative to the first gene's start codon
Biological process: Pyrimidine metabolism
Effector: PyrR
Regulator family: RF00515
Regulog: PyrR - Bacillales

Regulated operons:
Operon pyrR
  Element: AAGCTCCTTTAATGT... at -172 (score 67.6)
  pyrR (BH2541): Uracil phosphoribosyltransferase (EC 2.4.2.9) / Pyrimidine operon regulatory protein PyrR
Operon pyrB-pyrC-carA-carB-pyrK-pyrD-pyrF-pyrE
  Element: ATCGACCTTTAATGA... at -223 (score 35.8)
  pyrB (BH2539): Aspartate carbamoyltransferase (EC 2.1.3.2)
  pyrC (BH2538): Dihydroorotase (EC 3.5.2.3)
  carA (BH2537): Carbamoyl-phosphate synthase small chain (EC 6.3.5.5)
  carB (BH2536): Carbamoyl-phosphate synthase large chain (EC 6.3.5.5)
  pyrK (BH2535): Dihydroorotate dehydrogenase electron transfer subunit (EC 1.3.3.1)
  pyrD (BH2534): Dihydroorotate dehydrogenase, catalytic subunit (EC 1.3.3.1)
  pyrF (BH2533): Orotidine 5'-phosphate decarboxylase (EC 4.1.1.23)
  pyrE (BH2532): Orotate phosphoribosyltransferase (EC 2.4.2.10)
Operon pyrP
  Element: CCACCTCTTTAAATC... at -142 (score 54.4)
  pyrP (BH2540): Uracil permease
